Drug: Telavancin hydrochloride (USAN)
KEGG drug D06057
Also called: Vibativ (TN)

Properties
  Formula: C80H106Cl2N11O27P. HCl
  Exact mass: 1789.6141
  Mol weight: 1792.09

Efficacy
  Antibacterial, Cell wall biosynthesis inhibitor

Targets
  peptidoglycan (D-Ala-D-Ala)

Class
  Antibacterial
  DG01580  Glycopeptide antibiotic

Classification
  Anatomical Therapeutic Chemical (ATC) classification > J ANTIINFECTIVES FOR SYSTEMIC USE > J01 ANTIBACTERIALS FOR SYSTEMIC USE > J01X OTHER ANTIBACTERIALS > J01XA Glycopeptide antibacterials > J01XA03 Telavancin
  USP drug classification > Antibacterials > Antibacterials, Other > Telavancin
  Drug groups > Antibacterial > DG01580  Glycopeptide antibiotic
  Drug classes > Antibacterial > DG01580  Glycopeptide antibiotic
  Antimicrobials > Antibacterials > Cell wall biosynthesis inhibitor, other > Glycopeptide
  Antimicrobials abbreviations > Antibacterials > Cell wall biosynthesis inhibitor, other > Glycopeptide
  New drug approvals in the USA [br08319.html] > New molecular entities and new therapeutic biological products
  New drug approvals in Europe [br08329.html] > European public assessment reports (EPAR) authorised medicine
  New drug approvals in the USA, Europe and Japan [br08328.html] > Approval dates by FDA, EMA and PMDA

Comment
  ATC code: J01XA03
  Product: D06057<US>

Cross-references
  CAS: 560130-42-9
  PubChem: 47207715
  ChEBI: 71226
